MNXR129877: reaction in the MetaNetX namespace

Reaction: glycylglycine + L-tyrosine = L-tyrosylglycylglycine + H2O
Mass and charge balanced.
Compounds:
- glycylglycine (MNXM727715; chebi:356445), C4H8N2O3, charge 0, SMILES [NH3+]CC(=O)NCC(=O)[O-]
- L-tyrosine (MNXM76; chebi:58315), C9H11NO3, charge 0, SMILES [NH3+][C@@H](CC1=CC=C(O)C=C1)C(=O)[O-]
- L-tyrosylglycylglycine (MNXM730188; chebi:190708), C13H17N3O5, charge 0, SMILES [NH3+][C@@H](CC1=CC=C(O)C=C1)C(=O)NCC(=O)NCC(=O)[O-]
- H2O (WATER; mnx:WATER), H2O, charge 0, SMILES [H]O[H]
EC numbers: 3.4.11

The same reaction in each source database:
- SABIO-RK 10611: H2O + Tyr-Gly-Gly = Tyrosine + Gly-Gly
